Q792Y9
Organism: Mus musculus

Receptors in cell-cell communication lists:
F2r (Proteinase-activated receptor 1): listed by OmniPath ligrecextra; stimulation
F2rl1 (Proteinase-activated receptor 2): listed by OmniPath ligrecextra; stimulation; PMID 10978167
F2rl2 (Proteinase-activated receptor 3): listed by OmniPath ligrecextra; stimulation
F2rl3 (Proteinase-activated receptor 4): listed by OmniPath ligrecextra; stimulation
G3XA13: listed by OmniPath ligrecextra; stimulation